MNXR200286: reaction in the MetaNetX namespace

Reaction: hyperxanthone E (MNXM105665) = 1,3,6,7-tetrahydroxy-8-prenylxanthone (MNXM1560014) + H(+) (MNXM1)
Mass and charge balanced.
Compounds:
- hyperxanthone E (MNXM105665; chebi:66058), C18H16O6, charge 0, SMILES CC1(C)CCC2=C(O1)C(O)=CC1=C2C(=O)C2=C(O)C=C(O)C=C2O1
- 1,3,6,7-tetrahydroxy-8-prenylxanthone (MNXM1560014; metacycM:CPD-26325), C18H15O6, charge -1, SMILES CC(C)=CCC1=C(O)C(O)=CC2=C1C(=O)C1=C(O)C=C([O-])C=C1O2
- H(+) (MNXM1; mnx:PROTON), H, charge 1, SMILES [H+]

The same reaction in each source database:
- MetaCyc RXN-23784: 1,3,6,7-tetrahydroxy-8-prenylxanthone => hyperxanthone E
